MNXR148616: Aminoacyl-tRNA aminoacylhydrolase

Reaction: N-Substituted aminoacyl-tRNA (MNXM740052) + H2O (WATER) = N-Substituted amino acid (MNXM741540) + tRNA (MNXM91319)
Not balanced or not checked.
EC numbers: 3.1.1.29 (peptidyl-tRNA hydrolase)

The same reaction in each source database:
- ModelSEED rxn06624 (Aminoacyl-tRNA aminoacylhydrolase; R04238): H2O + N-Substituted aminoacyl-tRNA = H+ + tRNA + N-Substituted amino acid
